2,2'-dichlorobiphenyl
Rattus norvegicus, Comparative Toxicogenomics Database, MeSH C012280

2,2'-dichlorobiphenyl results in increased phosphorylation of protein:
- Gja1 (PMID 16751230)
